S-Adenosylmethionine
Oryctolagus cuniculus, Comparative Toxicogenomics Database, MeSH D012436

S-Adenosylmethionine affects the activity of protein:
- AS3MT (PMID 8605285)

Interactions in context:
- GNMT protein affects the metabolism of S-Adenosylmethionine (PMID 15181470)
